SynGO synapse annotation of Ap2b1
Organism: Mus musculus
Type: Gene Ontology causal activity model
Rationale: Background: paper shows that stargazin regulates AMPAR trafficking via differential interactions with AP-2 and AP-3 depending on the phosphorylation state of stargazin. The interaction of stargazin with both AP-3 and AP-2 seems to be needed for NMDA-induced AMPA receptor endocytosis, a chemical LTD model, in hippocampal neurons. This is unexpected since only AP-2 complex is known to be involved in clathrin-mediated endocytosis. In further experiments the authors show that it is not the endocytosis that is regulated by AP-3, but the targeting to the lysosomal compartment; if AP-3 function is perturbed the AMPARs are no longer degraded, but travel back to the plasma membrane preventing a run-down of the cell surface receptor levels. Fig 5-S5: "Knockdown of AP-2 or AP-3A inhibits the NMDA-induced removal of surface AMPA receptors" Fig.7: "Suppression of hippocampal CA1-LTD by inhibiting the interaction of STG with AP-2 or AP-3A" This figure supports the relevance of the AP-2 role in in vivo synapses (AP-2 function is perturbed indirectly). Note: authors knocked down two members of the AP-2 complex, beta2 and mu: "The function of AP-2β can be partly compensated by a highly similar subunit, AP-1β (ref. 23), which is normally incorporated into AP-1. Therefore, to further clarify the specific roles had by AP-2, we knocked down AP-2μ." This makes an argument to annotate other members of the AP-2 complex to the same term. Note: the paper mentions shRNA against AP-2 β2 subunit. This subunit does not exist in Unitprot. This is traced back to subunit β2 adaptin (PMID:17290217) which is an alternative name for AP-2 beta1: "PIP5Kγ661 interacts with the AP-2 complex subunit β2 adaptin". Experimental description: "Hippocampi dissected from E16-E17 ICR mice were treated with 10 U ml-1 trypsin and 100 U...."

Annotated activities:
1. activity of Ap2b1 [RNAi, cell-based assay, wide-field fluorescence microscopy: PMID 24217640]
   part of: postsynaptic neurotransmitter receptor internalization (occurs in glutamatergic synapse (part of hippocampal formation)) [PMID 24217640]

Gene products: Ap2b1